PXYLP1 (Homo sapiens): relations recorded in Comparative Toxicogenomics Database
Gene-to-gene relations here were derived automatically, often by joining two papers through a shared chemical. They need not mean that one gene acts on the other.

PXYLP1 has its expression controlled by INS [PMID 28628672]; NOG [PMID 27188386]; PPARA [PMID 19710929].
PXYLP1 is affected by 2,3,7,8-tetrachlorodibenzodioxine [PMID 20106945, 21215274, 21632981]; 3-isobutyl-1-methyl-7H-xanthine [PMID 28628672]; 8-Br-cAMP [PMID 22079614]; CGP 52608 [PMID 28238834]; N(alpha)-methyl-L-tryptophan [PMID 31054353]; S-(1,2-dichlorovinyl)-L-cysteine [PMID 35811015]; aflatoxin B1 [PMID 27153756]; all-trans-retinoic acid [PMID 33167477]; aristolochic acid A [PMID 33212167]; azathioprine [PMID 22623647]; benzo[a]pyrene [PMID 21632981, 27901495]; benzo[a]pyrene diol epoxide I [PMID 20382639]; bisphenol A [PMID 28628672]; bisphenol F [PMID 28628672]; cadmium atom [PMID 35301059]; carbamazepine [PMID 25979313]; copper(II) sulfate [PMID 19549813]; coumarin [PMID 35688186]; cyclosporin A [PMID 20106945, 21632981, 25562108]; dexamethasone [PMID 28628672]; diazinon [PMID 22964155]; dorsomorphin [PMID 27188386]; doxorubicin [PMID 29803840]; ethyl methanesulfonate [PMID 23649840]; formaldehyde [PMID 23649840].
PXYLP1 is affected by indometacin [PMID 28628672]; menadione [PMID 20044591]; methyl methanesulfonate [PMID 23649840]; methylmercury chloride [PMID 28001369]; nickel sulfate [PMID 22714537]; paracetamol [PMID 21420995, 33387578]; phenylmercury acetate [PMID 26272509, 27188386]; pirinixic acid [PMID 19710929]; quercetin [PMID 21632981]; sulforaphane [PMID 31838189]; sunitinib [PMID 31533062]; testosterone [PMID 33359661]; trichostatin A [PMID 24935251, 26272509, 27188386]; urethane [PMID 28818685]; valproic acid [PMID 19101580, 23179753, 24935251, 25979313, 27188386, 29154799].
PXYLP1 is in a complex with RORA.